GPR135 (Homo sapiens): relations recorded in Comparative Toxicogenomics Database
Pathway Commons computed the links between genes from records about chemicals. Many just mean that two genes share a chemical or a treatment in the cited papers.

GPR135 has its expression controlled by INS [PMID 28628672]; TGFB1 [PMID 30165855].
GPR135 is affected by 17beta-estradiol [PMID 30165855, 31614463]; 2,3,7,8-tetrachlorodibenzodioxine [PMID 21296121, 21570461, 22298810, 22574217, 24680724]; 3-isobutyl-1-methyl-7H-xanthine [PMID 28628672]; 4,4'-sulfonyldiphenol [PMID 28628672]; CGP 52608 [PMID 28238834]; N-Nitrosopyrrolidine [PMID 32234424]; PhIP [PMID 20816883]; all-trans-retinoic acid [PMID 33167477]; asbestos [PMID 28722770]; benzo[a]pyrene [PMID 27901495]; bisphenol A [PMID 28628672]; bisphenol F [PMID 28628672]; cannabidiol [PMID 33244087]; dexamethasone [PMID 28628672]; indometacin [PMID 28628672]; levonorgestrel [PMID 19074003]; ozone [PMID 35430440]; silicon dioxide [PMID 25895662]; sulforaphane [PMID 31838189]; testosterone undecanoate [PMID 19074003]; thimerosal [PMID 27188386]; triclosan [PMID 30510588]; urethane [PMID 28818685]; valproic acid [PMID 29154799]; vorinostat [PMID 27188386].
GPR135 is in a complex with RORA.